A KEGG ortholog group

[Functional classification]
* KEGG Orthology (KO) > Not Included in Pathway or Brite > Unclassified: metabolism > Enzymes with EC numbers
* Enzymes > 3. Hydrolases > 3.1  Acting on ester bonds > 3.1.4  Phosphoric-diester hydrolases > 3.1.4.52  cyclic-guanylate-specific phosphodiesterase

The ortholog described above: c-di-GMP phosphodiesterase
KEGG ortholog K26149
EC: 3.1.4.52

[Genes in model organisms]
* Escherichia coli K-12 MG1655: pdeA, pdeF, pdeK

[Cross-references]
* COG: COG2199 COG2200
* GO: 0071111

[References]
* Hengge R et al. Systematic Nomenclature for GGDEF and EAL Domain-Containing Cyclic Di-GMP Turnover Proteins of Escherichia coli. J Bacteriol 198:7-11 (2016) doi:10.1128/JB.00424-15
